Pathway figure: Promoting Transplant Access Through Dialysis Facility Performance Metrics: A Double‐Edged Sword
Paper: Promoting Transplant Access Through Dialysis Facility Performance Metrics: A Double‐Edged Sword. Adam S. Wilk, et al. Health Serv Res. 2026 Jun 16;61(3). PMC13270206, F1

Caption: Dialysis facility roles in the kidney transplant care pathway
